7-cyano-7-deazaguanine biosynthesis in Gloeothece citriformis (strain PCC 7424) (Cyanothece sp. (strain PCC 7424))

Class: Purine metabolism

Member: 7-cyano-7-deazaguanine synthase, gene queC (PCC7424_1317), UniProt B7K7J4, EC 6.3.4.20
  7-carboxy-7-carbaguanine + NH4(+) + 2 ATP => 7-cyano-7-carbaguanine + 2 AMP + 2 diphosphate + 2 H(+) [RHEA:27982]
  7-carboxy-7-carbaguanine + ATP + H(+) => 7-carboxyadenylyl-7-carbaguanine + diphosphate [RHEA:85175]
  7-carboxyadenylyl-7-carbaguanine + NH4(+) => 7-amido-7-carbaguanine + AMP + 2 H(+) [RHEA:85179]
  7-amido-7-carbaguanine + ATP => 7-iminomethyladenylyl-7-carbaguanine + diphosphate [RHEA:85183]
  7-iminomethyladenylyl-7-carbaguanine => 7-cyano-7-carbaguanine + AMP + H(+) [RHEA:85187]
  Cofactors: Zn(2+)
  Function: Catalyzes the ATP-dependent conversion of 7-carboxy-7-deazaguanine (CDG) to 7-cyano-7-deazaguanine (preQ(0)).
  Evidence for the pathway: by sequence model
